Splicing-associated factors complex (ALYREF, DEK, RBM8A, RNPS1, SRRM1)
Homo sapiens, CORUM

Possible functions for this complex in nucleocytoplasmic transport of spliced mRNA, as well as the nonsense-mediated mRNA decay pathway, are discussed.

Functions: spliceosomal complex
Cell line: HeLa cells
Purification: coimmunoprecipitation
Reference: PMID 11118221

Subunits (5):
- SRRM1 (serine and arginine repetitive matrix 1): Serine/arginine repetitive matrix protein 1
- RBM8A (RNA binding motif protein 8A): RNA-binding protein 8A
- ALYREF (Aly/REF export factor): THO complex subunit 4
- RNPS1 (RNA binding protein with serine rich domain 1): RNA-binding protein with serine-rich domain 1
- DEK (DEK proto-oncogene): Protein DEK
